enabled by spi1b Drer
Organism: Danio rerio
Type: Gene Ontology causal activity model

Activities:
1. activity of spi1b [mutant phenotype: PMID 21390204]
   part of: macrophage activation involved in immune response [PMID 21390204]

Gene products: spi1b